Correlation between ferroptosis and organelle dysfunction in dry eyeROS often plays a pivotal role in ferroptosis, organelle dysfunction, and dry eye
Ferroptosis and organelle roles in dry eye. Licheng Li, et al. iScience. 2025 Oct 17;28(10). PMC12508910, F3

Correlation between ferroptosis and organelle dysfunction in dry eyeROS often plays a pivotal role in ferroptosis, organelle dysfunction, and dry eye. Oxidative stress serves as a crucial link between ferroptosis and dry eye, while inflammation and oxidative stress are key characteristics of both organelle dysfunction and dry eye. Ferroptosis and mitochondrial dysfunction are mutually causal. Moreover, enhanced lysosomal activity in phagocytosing lipid droplets can induce ferroptosis through GPX4/TFRC/LPO pathways. Leakage of mtDNA can activate cGAS-STING-related inflammation, contributing to damage of the ocular surface. Abbreviations: LPO, lipid peroxidation; mtDNA, mitochondrial DNA; cGAS, cyclic GMP-AMP synthase; STING, stimulator of interferon genes

Text mining of the figure suggests these Homo sapiens genes: GPX4, LPO, TFRC
